Reaction: diphosphate (MNXM11) + alpha-patchoulene (MNXM22497) = (2E,6E)-farnesyl diphosphate (MNXM1363833)
Mass and charge balanced.
Compounds:
- diphosphate (MNXM11; chebi:33019), HO7P2, charge -3, SMILES [H]OP(=O)([O-])OP(=O)([O-])[O-]
- alpha-patchoulene (MNXM22497; metacycM:CPD-11413), C15H24, charge 0, SMILES CC1=CCC2CC3C(C)CCC13C2(C)C
- (2E,6E)-farnesyl diphosphate (MNXM1363833; chebi:175763), C15H25O7P2, charge -3, SMILES CC(C)=CCC/C(C)=C/CC/C(C)=C/COP(=O)([O-])OP(=O)([O-])[O-]

The same reaction in each source database:
- MetaCyc: (2E,6E)-farnesyl diphosphate => diphosphate + alpha-patchoulene
- ModelSEED: Farnesyldiphosphate = PPi + H+ + alpha-patchoulene

Names: alpha-patchoulene synthase; RXN-10603.c
EC numbers: 4.2.3
Source identifiers: MetaCyc RXN-10603, ModelSEED rxn20958
MetaNetX MNXR116402
